MNXR194706: reaction in the MetaNetX namespace

Reaction: S-adenosyl-L-homocysteine (MNXM1102167) + N(6),N(6)-dimethyl-L-lysyl(37)-[histone H3] (MNXM1135074) = N(6)-methyl-L-lysyl(37)-[histone H3] (MNXM1135073) + S-adenosyl-L-methionine (MNXM1363767)
Not balanced or not checked.

The same reaction in each source database:
- Rhea 67116: N(6)-methyl-L-lysyl(37)-[histone H3] + S-adenosyl-L-methionine = N(6),N(6)-dimethyl-L-lysyl(37)-[histone H3] + S-adenosyl-L-homocysteine + H(+)
